Sulfisoxazole
Homo sapiens, Comparative Toxicogenomics Database, MeSH D013444

Sulfisoxazole results in increased expression of mRNA:
- CYP3A4 (PMID 18505790)

Sulfisoxazole results in decreased activity of protein:
- PON1 (PMID 28665493)

Interactions in context:
- Sulfisoxazole inhibits the reaction [Bilirubin binds to ALB protein] (PMID 21280114)
- Sulfisoxazole results in increased expression of and results in increased activity of CYP3A4 protein (PMID 18505790)
